Organism: Homo sapiens
Source: UniProt family, family

Members (4):
- IZUMO1, IZUMO2, IZUMO3, IZUMO4

Category: Izumo